MNXR172652: multiple inositol-polyphosphate phosphatase

Reaction: scyllo-Inositol pentakisphosphate + phosphate = scyllo-Inositol hexakisphosphate + H2O
Not balanced or not checked.
Compounds:
- scyllo-Inositol pentakisphosphate (MNXM1100076; sabiorkM:30728)
- phosphate (MNXM9; chebi:43474), HO4P, charge -2, SMILES [H]OP(=O)([O-])[O-]
- scyllo-Inositol hexakisphosphate (MNXM1100077; sabiorkM:30729)
- H2O (WATER; mnx:WATER), H2O, charge 0, SMILES [H]O[H]
EC numbers: 3.1.3.62 (multiple inositol-polyphosphate phosphatase)

The same reaction in each source database:
- SABIO-RK 14833: H2O + scyllo-Inositol hexakisphosphate = Phosphate + scyllo-Inositol pentakisphosphate
